MNXR205834: reaction in the MetaNetX namespace

Reaction: NADH + CO2 + H(+) + 2-methylbutanoate = (S)-3-methyl-2-oxopentanoate + NAD(+) + H2O
Mass and charge balanced.

The same reaction in each source database:
- VMH ILE_ST: Water + Nicotinamide adenine dinucleotide + 3-methyl-2-oxopentanoate => h + Nicotinamide adenine dinucleotide - reduced + Carbon dioxide + 2-methylbutyrate
